Wnt signaling
Roles of Wnt proteins in neural development and maintenance. Ardem Patapoutian, et al. Curr Opin Neurobiol. ;10(3):392-399. PMC4943213, F1

Model for Wnt signaling. Adapted from the Web pages of Nusse []and Moon []laboratories. Molecules shown in shades of green are positive regulators of the Wnt pathway, while those shown in red are negative regulators. See manuscript for details.

Possible Homo sapiens genes, matched automatically to the figure's text: APC, GSK3B, CTNNB1
